Malonyl-CoA biosynthesis in Thermus thermophilus (strain ATCC 27634 / DSM 579 / HB8)

Class: Lipid metabolism

Sub-pathway: malonyl-CoA from acetyl-CoA
Step 1 of 1: Acetyl-coenzyme A carboxylase carboxyl transferase subunit alpha, gene accA (TTHA1767), UniProt Q5SHG3, EC 2.1.3.15
  N(6)-carboxybiotinyl-L-lysyl-[protein] + acetyl-CoA = N(6)-biotinyl-L-lysyl-[protein] + malonyl-CoA [RHEA:54728]
  Location: Cytoplasm
  Function: Component of the acetyl coenzyme A carboxylase (ACC) complex. First, biotin carboxylase catalyzes the carboxylation of biotin on its carrier protein (BCCP) and then the CO(2) group is transferred by the carboxyltransferase to acetyl-CoA to form malonyl-CoA.
  Evidence for the pathway: by sequence model
Step 1 of 1: Acetyl-coenzyme A carboxylase carboxyl transferase subunit beta, gene accD (TTHA1768), UniProt Q5SHG2, EC 2.1.3.15
  N(6)-carboxybiotinyl-L-lysyl-[protein] + acetyl-CoA = N(6)-biotinyl-L-lysyl-[protein] + malonyl-CoA [RHEA:54728]
  Cofactors: Zn(2+)
  Location: Cytoplasm
  Evidence for the pathway: by sequence model
